C1orf21 (Homo sapiens): relations recorded in Comparative Toxicogenomics Database

C1orf21 is affected by FR900359 [PMID 37730182].